Lipopolysaccharide biosynthesis in Nitratidesulfovibrio vulgaris (strain DP4) (Desulfovibrio vulgaris)

Class: Bacterial outer membrane biogenesis

Member: 2-dehydro-3-deoxyphosphooctonate aldolase, gene kdsA (Dvul_1510), UniProt A1VDL1, EC 2.5.1.55
  D-arabinose 5-phosphate + phosphoenolpyruvate + H2O = 3-deoxy-alpha-D-manno-2-octulosonate-8-phosphate + phosphate [RHEA:14053]
  Location: Cytoplasm
  Evidence for the pathway: by sequence model
Member: 3-deoxy-manno-octulosonate cytidylyltransferase, gene kdsB (Dvul_0267), UniProt A1VA25, EC 2.7.7.38
  3-deoxy-alpha-D-manno-oct-2-ulosonate + CTP = CMP-3-deoxy-beta-D-manno-octulosonate + diphosphate [RHEA:23448]
  Location: Cytoplasm
  Function: Activates KDO (a required 8-carbon sugar) for incorporation into bacterial lipopolysaccharide in Gram-negative bacteria.
  Evidence for the pathway: by sequence model
